Pathway: dimethylallyl diphosphate biosynthesis
Organism: Stenotrophomonas maltophilia (strain R551-3)

Class: Isoprenoid biosynthesis

Sub-pathway: dimethylallyl diphosphate from (2E)-4-hydroxy-3-methylbutenyl diphosphate
Step 1 of 1: 4-hydroxy-3-methylbut-2-enyl diphosphate reductase, gene ispH (Smal_1127), UniProt B4SP20, EC 1.17.7.4
  isopentenyl diphosphate + 2 oxidized [2Fe-2S]-[ferredoxin] + H2O = (2E)-4-hydroxy-3-methylbut-2-enyl diphosphate + 2 reduced [2Fe-2S]-[ferredoxin] + 2 H(+) [RHEA:24488]
  dimethylallyl diphosphate + 2 oxidized [2Fe-2S]-[ferredoxin] + H2O = (2E)-4-hydroxy-3-methylbut-2-enyl diphosphate + 2 reduced [2Fe-2S]-[ferredoxin] + 2 H(+) [RHEA:24825]
  Cofactors: [4Fe-4S] cluster
  Function: Catalyzes the conversion of 1-hydroxy-2-methyl-2-(E)-butenyl 4-diphosphate (HMBPP) into a mixture of isopentenyl diphosphate (IPP) and dimethylallyl diphosphate (DMAPP). Acts in the terminal step of the DOXP/MEP pathway for isoprenoid precursor biosynthesis.
  Evidence for the pathway: by sequence model
